host glycan degradation locus of uncultured bacterium (PUL0109)
============================================================

Experimentally studied polysaccharide utilization locus (dbCAN-PUL).
Substrate: host glycan
Direction: degradation
Organism: uncultured bacterium
Genome: LR131277.1, 26-32565
Loci: VDS02463.1-VDS02489.1
Evidence: fosmid library screen, lectin binding assay
PMID: 31275257
CAZyme families: GH2
Paper: Investigating Host Microbiota Relationships Through Functional Metagenomics. 31275257, Front Microbiol. 2019 Jun 7;10:1286. doi: 10.3389/fmicb.2019.01286. eCollection 2019.

The human Intestinal mucus is formed by glycoproteins, the O- and N-linked glycans which constitute a crucial source of carbon for commensal gut bacteria, especially when deprived of dietary glycans of plant origin. In recent years, a dozen carbohydrate-active enzymes from cultivated mucin degraders have been characterized. But yet, considering the fact that uncultured species predominate in the human gut microbiota, these biochemical data are far from exhaustive. In this study, we used functional metagenomics to identify new metabolic pathways in uncultured bacteria involved in harvesting mucin glycans. First, we performed a high-throughput screening of a fosmid metagenomic library constructed from the ileum mucosa microbiota using chromogenic substrates. The screening resulted in the isolation of 124 clones producing activities crucial in the degradation of human O- and N-glycans, namely sialidases, beta-D-N-acetyl-glucosaminidase, beta-D-N-acetyl-galactosaminidase, and/or beta-D-mannosidase. Thirteen of these clones were selected based on their diversified functional profiles and were further analyzed on a secondary screening. This step consisted of lectin binding assays to demonstrate the ability of the clones to degrade human intestinal mucus. In total, the structural modification of several mucin motifs, sialylated mucin ones in particular, was evidenced for nine clones. Sequencing their metagenomic loci highlighted complex catabolic pathways involving the complementary functions of glycan sensing, transport, hydrolysis, deacetylation, and deamination, which were sometimes associated with amino acid metabolism machinery. These loci are assigned to several Bacteroides and Feacalibacterium species highly prevalent and abundant in the gut microbiome and explain the metabolic flexibility of gut bacteria feeding both on dietary and human glycans.

Genes in order:

VDS02462.1, 27-173 (+): hypothetical protein
VDS02463.1, 178-2442 (+): Conserved domain protein
VDS02464.1, 2689-3168 (+): DNA-binding protein, histone-like family
VDS02465.1, 3160-3273 (-): hypothetical protein
VDS02466.1, 3295-3522 (+): FIG00408671: hypothetical protein
VDS02467.1, 3656-4108 (+): FIG00414849: hypothetical protein
VDS02468.1, 4170-4718 (+): FIG00406732: hypothetical protein
VDS02469.1, 4768-5445 (+): transcription factor, Trans_reg_C
VDS02470.1, 5442-6731 (+): signal transduction protein, HisKA
VDS02471.1, 6824-7264 (+): putative periplasmic protein
VDS02472.1, 7304-7804 (+): FIG00404078: hypothetical protein
VDS02473.1, 7892-9103 (-): L-serine dehydratase, beta subunit / L-serine dehydratase, alpha subunit
VDS02474.1, 9160-11697 (-): Recombination inhibitory protein MutS2
VDS02475.1, 13297-16026 (+): RecD-like DNA helicase YrrC
VDS02476.1, 16074-16412 (-): Mobile element protein
VDS02477.1, 16570-16689 (+): hypothetical protein
VDS02478.1, 16849-17139 (+): hypothetical protein
VDS02479.1, 17531-18067 (+): Flavodoxin
VDS02480.1, 18064-19173 (+): CE7, Dienelactone hydrolase and related enzymes
VDS02481.1, 19180-20235 (-): FIG00413549: hypothetical protein
VDS02482.1, 20547-21569 (+): S-layer domain
VDS02483.1, 21572-22315 (+): transporter, TC 3.A.1.132.8
VDS02484.1, 22308-23264 (+): ABC-type transport, permease protein
VDS02485.1, 23927-26464 (+): CAZyme, GH2
VDS02486.1, 26511-29624 (-): transporter, TC 2.A.21.9.2
VDS02487.1, 29805-30509 (-): FIG00406312: hypothetical protein
VDS02488.1, 30691-31239 (+): signal transduction protein, Sigma70_r2,Sigma70_r4_2
VDS02489.1, 31240-32565 (+): RNA polymerase ECF-type sigma factor